xseA
Escherichia coli K-12 MG1655, RegulonDB 14.5

Location: 2634232-2635602, forward strand
Promoter sequences: the transcription start is the capital letter

Genes in order:
1. xseA (b2509): exodeoxyribonuclease VII subunit XseA

Transcription units:
- xseA, from promoter xseAp (sigma70), start -35 from xseA, sequence catctacccctttttgcaaaaaatgcttgctatccccgaagggcgggttactatcgactgAataacctgctgatttagaat; activated by MarA; repressed by CRP-cyclic-AMP. Unrated evidence, PMID 10856643.
